Organism: Bos taurus
Type: enzyme
General function: Energy production and conversion
Specific function: Essential component of the vacuolar proton pump (V-ATPase), a multimeric enzyme that catalyzes the translocation of protons across the membranes. Required for assembly and activity of the V-ATPase.

## Associated metabolites
Hydrogen

Protein: ATP6V0A1 protein (gene ATP6V0A1, UniProt A7Z016, BMDBP01977)